Organism: Homo sapiens
Source: PhosphoSitePlus regulatory sites

Modified sites with a known effect (10):
- K29 acetylation: KIGSLEGkREQKSYK | function: molecular association, regulation; enzymatic activity, inhibited | process: autophagy, inhibited | protein binding: beclin 1 (disrupted) | note: nutrient starvation-induced autophagy | PMID 28844862
- T159 phosphorylation: DGSEPTKtPGRTSST | domain PI3K_C2 | function: molecular association, regulation; enzymatic activity, inhibited | process: endocytosis, altered | protein binding: beclin 1 (disrupted) | note: inhibits autophagy | PMID 20513426
- Y231 phosphorylation: VKCDDKEyGIVYYEK | function: intracellular localization; enzymatic activity, induced | PMID 24582588
- S249 phosphorylation: ESSPILTsFELVKVP | process: carcinogenesis, induced; autophagy, induced; cell growth, induced; apoptosis, inhibited | PMID 26118643; 33531625
- Y310 phosphorylation: PPTKQLTyEEQDLVW | domain PI3Ka | function: intracellular localization | PMID 24582588
- K328 ubiquitylation: YYLTNQEkALTKFLK | domain PI3Ka | function: protein degradation | process: autophagy, inhibited; transcription, inhibited | PMID 37596251
- T668 phosphorylation: ENLDLKLtPYKVLAT | function: enzymatic activity, inhibited | PMID 20513426
- K771 acetylation: YILGRDPkPLPPPMK | domain PI3_PI4_kinase | function: enzymatic activity, inhibited | process: autophagy, inhibited | note: nutrient starvation-induced autophagy | PMID 28844862
- K781 acetylation: PPPMKLNkEMVEGMG | domain PI3_PI4_kinase | function: enzymatic activity, inhibited | process: autophagy, inhibited | note: nutrient starvation-induced autophagy | PMID 28844862
- K840 sumoylation: LEPDKTVkKVQDKFR | function: enzymatic activity, induced | process: autophagy, induced | PMID 23569248

Protein: PIK3C3 (phosphatidylinositol 3-kinase catalytic subunit type 3)
Protein type: Autophagy; Carbohydrate Metabolism - inositol phosphate; EC 2.7.1.137; KINASE; Kinase, lipid; Kinase, protein; Motility/polarity/chemotaxis
UniProt: Q8NEB9
